alpha-Tocopherol
Cervus elaphus, Comparative Toxicogenomics Database, MeSH D024502

Effects on cell and tissue processes:
- [Industrial Waste affects vitamin E metabolic process] which results in decreased abundance of alpha-Tocopherol, in Liver (PMID 21550099)
